A biochemical reaction

[Equation]
4-Methyl-5-nitrocatechol + NADH + Oxygen + H+ <=> 2-Hydroxy-5-methylquinone + NAD+ + Nitrite + H2O

[Compounds]
H2O (C00001, H2O)
NAD+ (C00003, C21H28N7O14P2)
NADH (C00004, C21H29N7O14P2)
Oxygen (C00007, O2)
H+ (C00080, H)
Nitrite (C00088, HNO2)
4-Methyl-5-nitrocatechol (C18315, C7H7NO4)
2-Hydroxy-5-methylquinone (C18316, C7H6O3)

[Substrate-product pairs]
NAD+ / NADH (RC00001)
4-Methyl-5-nitrocatechol / 2-Hydroxy-5-methylquinone (RC03020)

[Pathways]
Nitrotoluene degradation (map00633)
Microbial metabolism in diverse environments (map01120)

This reaction is 4-methyl-5-nitrocatechol,NADH:oxygen 5-oxidoreductase (5-hydroxylating, nitrite-forming).
KEGG reaction R11150

[Enzymes]
4-methyl-5-nitrocatechol 5-monooxygenase (EC 1.14.13.210)

[Orthologs]
4-methyl-5-nitrocatechol 5-monooxygenase (dntB, K21683)

[Comment]
NADPH (see R09234)
